Pathway figure: Sonic hedgehog (SHH) signaling pathway
Paper: Signaling in Cell Differentiation and Morphogenesis. M. Albert Basson. Cold Spring Harb Perspect Biol. 2012 Jun;4(6):a008151. PMC3367549, Figure 3
Candidate Homo sapiens genes, from OCR of the figure and alias matching: SHH, SMO, GLI2, SUFU, GLI3, PTCH1, GAS1, RAB23, BOC, KIF7, IFT88, PAX6, GLI1, NKX2-2

Caption: Sonic hedgehog (SHH) signaling pathway. A key first step in the SHH pathway is the posttranslational processing of SHH protein to produce the mature SHH-N ligand, which is lipid (palmitate and cholesterol) modified (, ). Secretion of SHH is dependent on a transmembrane protein Dispatched (). In the absence of SHH ligand (right-hand side of figure), the 12-span transmembrane protein Patched (Ptch1) prevents a seven-pass transmembrane protein Smoothened (Smo) from entering the primary cilium. Gli3 is proteolytically cleaved with its amino-terminal fragment functioning as a transcriptional repressor of putative repressors (X) to induce the expression of downstream targets (referred to as class I genes in neural development). When SHH binds to Ptch1, the repression of Smo is relieved and Smo moves into the cilium, where it promotes the accumulation of Gli proteins and inhibit the proteolytic cleavage of Gli3. Gli proteins translocate to the nucleus where they activate the transcription of class II genes, Gli1 and Ptch1 (; ). The latter produces a negative feedback loop to switch off SHH signaling. Several other regulators of SHH signaling have been identified. The intracellular protein Sufu interacts with Gli3 in a SHH-dependent manner to regulate the efficiency of Gli3 processing. Membrane proteins Gas1, Boc, and Cdo bind to SHH and may regulate the accessibility to SHH ligand to Ptch1. Rab23 promotes the expression of class I while inhibiting the expression of class II genes, and PKA can inhibit the activity of Gli2/3 activator complexes.
